RHEA:57440: 2-methylanisole + reduced [NADH--hemoprotein reductase] + O2 = 2-hydroxytoluene + oxidized [NADH--hemoprotein reductase] + formaldehyde + H2O + H(+)

Left side:
- 2-methylanisole: CHEBI:141702; formula C8H10O, charge 0; SMILES COc1ccccc1C
- reduced [NADH--hemoprotein reductase]: GENERIC:14893; reactive part FADH2 (CHEBI:58307)
- O2 [dioxygen]: CHEBI:15379; formula O2, charge 0; SMILES O=O
Right side:
- 2-hydroxytoluene [o-cresol]: CHEBI:28054; formula C7H8O, charge 0; SMILES Cc1ccccc1O
- oxidized [NADH--hemoprotein reductase]: GENERIC:14894; reactive part FAD (CHEBI:57692)
- formaldehyde: CHEBI:16842; formula CH2O, charge 0; SMILES C=O
- H2O [water]: CHEBI:15377; formula H2O, charge 0; SMILES O
- H(+) [hydron]: CHEBI:15378; formula H, charge 1; SMILES [H+]
Reaction SMILES (left to right): COC1=C(C)C=CC=C1.CC1=CC2=C(C=C1C)N(C[C@H](O)[C@H](O)[C@H](O)COP(=O)([O-])OP(=O)([O-])OC[C@H]1O[C@@H](N3C=NC4=C3N=CN=C4N)[C@H](O)[C@@H]1O)C1=C(N2)C(=O)NC(=O)N1.O=O>>CC1=C(O)C=CC=C1.CC1=CC2=C(C=C1C)N(C[C@H](O)[C@H](O)[C@H](O)COP(=O)([O-])OP(=O)([O-])OC[C@H]1O[C@@H](N3C=NC4=C3N=CN=C4N)[C@H](O)[C@@H]1O)C1=NC(=O)[N-]C(=O)C1=N2.[H]C([H])=O.[H]O[H].[H+]
Status: approved, chemically balanced.

Enzymes curated in Swiss-Prot (1 proteins, 1 organisms):
- Amycolatopsis sp. (strain ATCC 39116 / 75iv2): gcoA, Aromatic O-demethylase, cytochrome P450 subunit (P0DPQ7; experimental; PMID:29950589)

Literature: PMID:29950589
